RHEA:45428: N-(5Z,8Z,11Z,14Z-eicosatetraenoyl)-sn-glycero-3-phosphoethanolamine + H2O = N-(5Z,8Z,11Z,14Z-eicosatetraenoyl)-ethanolamine + sn-glycerol 3-phosphate + H(+)

Left side:
- N-(5Z,8Z,11Z,14Z-eicosatetraenoyl)-sn-glycero-3-phosphoethanolamine [N-arachidonoyl-sn-glycero-3-phosphoethanolamine(1−)]: CHEBI:85230; formula C25H43NO7P, charge -1; SMILES CCCCC/C=C\C/C=C\C/C=C\C/C=C\CCCC(=O)NCCOP(=O)([O-])OC[C@H](O)CO
- H2O [water]: CHEBI:15377; formula H2O, charge 0; SMILES O
Right side:
- N-(5Z,8Z,11Z,14Z-eicosatetraenoyl)-ethanolamine [anandamide]: CHEBI:2700; formula C22H37NO2, charge 0; SMILES CCCCC/C=C\C/C=C\C/C=C\C/C=C\CCCC(=O)NCCO
- sn-glycerol 3-phosphate [sn-glycerol 3-phosphate(2−)]: CHEBI:57597; formula C3H7O6P, charge -2; SMILES O=P([O-])([O-])OC[C@H](O)CO
- H(+) [hydron]: CHEBI:15378; formula H, charge 1; SMILES [H+]
Reaction SMILES (left to right): CCCCC/C=C\C/C=C\C/C=C\C/C=C\CCCC(=O)NCCOP(=O)([O-])OC[C@H](O)CO.[H]O[H]>>CCCCC/C=C\C/C=C\C/C=C\C/C=C\CCCC(=O)NCCO.O=P([O-])([O-])OC[C@H](O)CO.[H+]
Status: approved, chemically balanced.

Enzymes curated in Swiss-Prot (4 proteins, 4 organisms):
- Mus musculus (Mouse): Gde1, Glycerophosphodiester phosphodiesterase 1 (Q9JL56; physiological direction left-to-right; experimental; PMID:18227059)
- Bos taurus (Bovine): GDE1, Glycerophosphodiester phosphodiesterase 1 (Q3T0T0; physiological direction left-to-right; by similarity)
- Homo sapiens (Human): GDE1, Glycerophosphodiester phosphodiesterase 1 (Q9NZC3; physiological direction left-to-right; by similarity)
- Rattus norvegicus (Rat): Gde1, Glycerophosphodiester phosphodiesterase 1 (Q9JL55; physiological direction left-to-right; by similarity)

Literature: PMID:18227059
